Organism: Homo sapiens
Location: Secreted; extracellular space
General function: Involved in heme binding
Specific function: Displays neurotrophic activity and activates phosphorylation of MAPK1/ERK2, MAPK3/ERK1 and AKT1/AKT in primary cultured neurons. Does not have mitogenic activity in primary cultured astrocytes. May play a role on neuronal differentiation and may have a transient effect on neural cell proliferation in neural precursor cells. Neurotrophic activity is enhanced by binding to heme
Domains: Cyt-b5 (PF00173)

Associated metabolites
Heme; Fe2+

Gene Ontology
Function: cation binding; iron ion binding; heme binding; ion binding; transition metal ion binding; binding; metal ion binding

References
PMID 15489334, PMID 19608861, PMID 15605373, PMID 9771976, PMID 16645950

Protein: Neudesin (gene NENF, UniProt Q9UMX5, HMDBP08660, locus 1q32.3); also called Cell immortalization-related protein 2, Neuron-derived neurotrophic factor, SPUF protein, Secreted protein of unknown function